Caption: Depictions of microbial interactions. Examples of bacterial interactions with diatoms are shown, categorized as competitive (purple), synergistic (orange), and parasitic (blue). An example of horizontal gene transfer (HGT) as evidence for past associations between diatoms and bacteria is also shown (green). Small rectangles with flagella represent bacteria; the large dark green rectangle (center) represents a diatom cell. Key reactions involved in the interactions are depicted within respective cells. The background gradient and dashed line represent the phycosphere. In the nutrient-poor regions of the oceans, bacteria and diatoms often encounter limiting resources for which competition may be established. Bacteria and diatoms both produce membrane-bound enzymes, such as alkaline phosphatase and 5′-nucleotidases (triangles), to break down dissolved organic phosphorus (DOP). Unless coupled directly to an uptake mechanism, consequent release of orthophosphate into the surrounding seawater may result in competitive uptake by both organisms, with bacteria generally outcompeting diatoms at low concentrations (). One way to avoid such competition is to establish a synergistic mutualism, in which an exchange of resources increases the fitness of both organisms. For example, some diatoms lack a B12-independent methionine synthase gene (metE) and thus require an exogenous source of vitamin B12 to synthesize methionine. Many bacteria can produce B12, thus providing a source for diatoms (). In return, the bacteria would benefit from dissolved organic matter (DOM) produced by the diatoms. Nitrogen-fixing cyanobacteria have been shown to supply fixed nitrogen to diatoms, likely in the form of ammonia or dissolved organic nitrogen (). Some bacteria produce the highly photolabile siderophore vibrioferrin, which has been shown recently to supply soluble iron to algal cells, presumably in exchange for DOM (). In this case, bacterial growth is significantly enhanced in the presence of the algae, providing further evidence for a mutualistic interaction. A subset of bacteria possesses the ability to utilize a by-product of algal photorespiration, glycolate, with the potential consequence of shifting bacterial community dynamics over diel cycles (). In the category of parasitic interactions, we include interactions that directly parasitize or defend against such parasitism. Desbois et al. have shown that the fatty acid eicosapentaenoic acid (EPA) produced by the diatom P. tricornutum is an effective antimicrobial agent against known human pathogens (). The compound appears to be less effective against marine bacteria. Algicidal bacteria can attack diatoms through attachment and/or release of enzymes that degrade the diatom's organic matrix, which protects the silica frustule from dissolution. Furusawa et al. demonstrated the attachment of a Saprospira sp. to a diatom and subsequent release of fibril-like materials that appear to aid in decomposition of the cell wall (). The algicidal bacterium Kordia algicida appears to produce a diffusible protease responsible for the killing activity (). In a similar system, Lee et al. characterized the protease from a Pseudoalteromonas sp. as a serine protease (). Horizontal gene transfer (HGT) represents the footprint of ancient associations between bacteria and diatoms. Horizontal transfer of genetic material, hypothesized to originate from bacteria in close associations with diatoms, has shaped the metabolic potential of modern diatom species. In one example, a key offshoot pathway of the urea cycle in diatoms, catalyzed by carbamate kinase (CBK), appears to be encoded by a gene with no phylogenetic associations with other known eukaryotes ().
Paper: Interactions between Diatoms and Bacteria. Shady A. Amin, et al. Microbiol Mol Biol Rev. 2012 Sep;76(3):667-684. PMC3429620, Fig 5
Pathway figure: Depictions of microbial interactions
